C1c-C5a:N1a+*-*+O5a:C1b+C6a-C1b+C6a
KEGG reaction class RC00006 (atom-type changes at the reaction centre, the different atoms and the matched atoms)

## Substrate-product pairs
* 2-Oxo-7-methylthioheptanoic acid / Trihomomethionine
* L-Glutamate / 2-Oxoglutarate
* 2-Oxobutanoate / (S)-2-Aminobutanoate
* 3-Hydroxy-L-kynurenine / 4-(2-Amino-3-hydroxyphenyl)-2,4-dioxobutanoate
* 3,4-Dihydroxy-L-phenylalanine / 3-(3,4-Dihydroxyphenyl)pyruvate
* Parapyruvate / 4-Hydroxy-4-methylglutamate
* L-Tryptophan / Indolepyruvate
* S-Adenosyl-L-methionine / S-Adenosyl-4-methylthio-2-oxobutanoate
* Phenylpyruvate / D-Phenylalanine
* 2-Oxoglutarate / D-Glutamate
* 2-Oxo-8-methylthiooctanoic acid / Tetrahomomethionine
* L-Methionine / 4-Methylthio-2-oxobutanoic acid
* D-Lysine / 6-Amino-2-oxohexanoate
* Oxaloacetate / L-Aspartate
* L-Tyrosine / 3-(4-Hydroxyphenyl)pyruvate
* Oxaloacetate / D-Aspartate
* (4R)-4-Hydroxy-2-oxoglutarate / L-erythro-4-Hydroxyglutamate
* 5-Hydroxy-L-tryptophan / 5-Hydroxyindolepyruvate
* 5-Hydroxykynurenine / 4-(2-Amino-5-hydroxyphenyl)-2,4-dioxobutanoate
* 4-Hydroxy-2-oxoglutarate / 4-Hydroxy-L-glutamate
* L-Kynurenine / 4-(2-Aminophenyl)-2,4-dioxobutanoate
* L-Phenylalanine / Phenylpyruvate
* 2-Oxoadipate / L-2-Aminoadipate
* Nicotianamine / 3''-Deamino-3''-oxonicotianamine
* N6-Acetyl-L-lysine / 6-Acetamido-2-oxohexanoate
* L-Cysteine / Mercaptopyruvate
* L-Histidine / Imidazol-5-yl-pyruvate
* Deamino-alpha-keto-demethylphosphinothricin / Demethylphosphinothricin
* Cephalosporin C / (7R)-7-(5-Carboxy-5-oxopentanoyl)aminocephalosporinate
* 3-Sulfino-L-alanine / 3-Sulfinylpyruvate
* Prephenate / L-Arogenate
* L-Glutamine / 2-Oxoglutaramate
* 2-Oxohexanoic acid / L-Norleucine
* N-Succinyl-LL-2,6-diaminoheptanedioate / N-Succinyl-2-L-amino-6-oxoheptanedioate
* L-Homophenylalanine / 2-Oxo-4-phenylbutyric acid
* D-Ornithine / 5-Amino-2-oxopentanoic acid
* L-Asparagine / 2-Oxosuccinamate
* L-Arginine / 5-Guanidino-2-oxopentanoate
* O-Phospho-L-serine / 3-Phosphonooxypyruvate
* L-Cysteate / 3-Sulfopyruvate
* 2-Oxoglutarate / Glutamate
* D-Arginine / 5-Guanidino-2-oxopentanoate
* meso-2,6-Diaminoheptanedioate / L-2-Amino-6-oxoheptanedioate
* N6-Acetyl-LL-2,6-diaminoheptanedioate / N-Acetyl-L-2-amino-6-oxopimelate
* 2-Oxo-9-methylthiononanoic acid / Pentahomomethionine
* 2-Oxo-6-methylthiohexanoic acid / Dihomomethionine
* L-Dihydroanticapsin / 3-[(1R,2S,5R,6S)-5-Hydroxy-7-oxabicyclo[4.1.0]heptan-2-yl]-2-oxopropanoate
* Se-Methyl-L-selenocysteine / Methylselenopyruvate
* 2-Oxo-5-methylthiopentanoic acid / Homomethionine
* L-Leucine / 4-Methyl-2-oxopentanoate
* L-Serine / Hydroxypyruvate
* L-Lysine / 6-Amino-2-oxohexanoate
* S-(4-Bromophenyl)-L-cysteine / 3-[(4-Bromophenyl)sulfanyl]-2-oxopropanoate
* 3,5-Diiodo-L-tyrosine / 3,5-Diiodo-4-hydroxyphenylpyruvate
* Triiodothyronine / 3,5,3'-Triiodothyropyruvate
* 3-Phosphonopyruvate / 2-Amino-3-phosphonopropanoate
* D-Methionine / 4-Methylthio-2-oxobutanoic acid
* 4-Methylene-L-glutamate / 4-Methylene-2-oxoglutarate
* Aromatic oxo acid / Aromatic amino acid
* 2-Oxo-10-methylthiodecanoic acid / Hexahomomethionine
* Aliphatic oxo acid / Homoamino acid
* 5-Amino-2-oxopentanoic acid / Ornithine

## Reactions
* 2-Oxo-7-methylthioheptanoic acid + L-Amino acid <=> Trihomomethionine + 2-Oxo acid (R08630)
* UDP-2-acetamido-4-amino-2,4,6-trideoxy-alpha-D-glucose + 2-Oxoglutarate <=> UDP-2-acetamido-4-dehydro-2,6-dideoxyglucose + L-Glutamate (R04529)
* O-Phospho-4-hydroxy-L-threonine + 2-Oxoglutarate <=> 2-Oxo-3-hydroxy-4-phosphobutanoate + L-Glutamate (R05085)
* L-Alanine + 2-Oxobutanoate <=> Pyruvate + (S)-2-Aminobutanoate (R10992)
* L-Glutamate + NADP+ + H2O <=> 2-Oxoglutarate + Ammonia + NADPH + H+ (R00248)
* 3-Hydroxy-L-kynurenine + 2-Oxoglutarate <=> 4-(2-Amino-3-hydroxyphenyl)-2,4-dioxobutanoate + L-Glutamate (R04171)
* L-Glutamate + NAD+ + H2O <=> 2-Oxoglutarate + Ammonia + NADH + H+ (R00243)
* 2 3,4-Dihydroxy-L-phenylalanine + Oxygen <=> 2 3-(3,4-Dihydroxyphenyl)pyruvate + 2 Ammonia (R08920)
* Parapyruvate + Ammonia <=> 4-Hydroxy-4-methylglutamate + H2O (R05077)
* GDP-4-amino-4,6-dideoxy-alpha-D-mannose + 2-Oxoglutarate <=> GDP-4-dehydro-6-deoxy-D-mannose + L-Glutamate (R10460)
* L-Tryptophan + NAD+ + H2O <=> Indolepyruvate + Ammonia + NADH + H+ (R00675)
* L-Glutamate + L-Aspartate 4-semialdehyde <=> 2-Oxoglutarate + L-2,4-Diaminobutanoate (R06977)
* dTDP-3-oxo-6-deoxy-D-glucose + L-Glutamate <=> dTDP-3-amino-3,6-dideoxy-D-glucose + 2-Oxoglutarate (R06423)
* S-Adenosyl-L-methionine + 8-Amino-7-oxononanoate <=> S-Adenosyl-4-methylthio-2-oxobutanoate + 7,8-Diaminononanoate (R03231)
* D-Phenylalanine + H2O + Quinone <=> Phenylpyruvate + Ammonia + Hydroquinone (R01374)
* D-Phenylalanine + 2-Oxoglutarate <=> Phenylpyruvate + D-Glutamate (R01582)
* 2-Oxo-8-methylthiooctanoic acid + L-Amino acid <=> Tetrahomomethionine + 2-Oxo acid (R08638)
* N-Acetylornithine + 2-Oxoglutarate <=> N-Acetyl-L-glutamate 5-semialdehyde + L-Glutamate (R02283)
* L-Methionine + 2-Oxo acid <=> 4-Methylthio-2-oxobutanoic acid + L-Amino acid (R08618)
* D-Lysine + 2-Oxo acid <=> 6-Amino-2-oxohexanoate + D-Amino acid (R02851)
* Pyridoxamine phosphate + 2-Oxoglutarate <=> Pyridoxal phosphate + D-Glutamate (R01580)
* L-threo-3-Methylaspartate + 2-Oxoglutarate <=> Methyloxaloacetate + L-Glutamate (R04269)
* Kanosamine 6-phosphate + 2-Oxoglutarate <=> 3-Dehydro-D-glucose 6-phosphate + L-Glutamate (R10698)
* L-Ornithine + 2-Oxoglutarate <=> Delta1-Pyrroline-5-carboxylate + L-Glutamate + H2O (R00668)
* dTDP-3-amino-3,6-dideoxy-alpha-D-galactopyranose + 2-Oxoglutarate <=> dTDP-3-dehydro-6-deoxy-alpha-D-galactopyranose + L-Glutamate (R09824)
* L-Glutamate + 2 Oxidized ferredoxin + H2O <=> Ammonia + 2-Oxoglutarate + 2 Reduced ferredoxin + 2 H+ (R10086)
* dTDP-4-amino-4,6-dideoxy-D-glucose + 2-Oxoglutarate <=> dTDP-4-oxo-6-deoxy-D-glucose + L-Glutamate (R02773)
* UDP-L-Ara4O + L-Glutamate <=> UDP-L-Ara4N + 2-Oxoglutarate (R07659)
* Glycine + Oxaloacetate <=> Glyoxylate + L-Aspartate (R00373)
* dTDP-4-amino-4,6-dideoxy-D-galactose + 2-Oxoglutarate <=> dTDP-4-oxo-6-deoxy-D-glucose + L-Glutamate (R04438)
* L-Tyrosine + Pyruvate <=> 3-(4-Hydroxyphenyl)pyruvate + L-Alanine (R09254)
* 5-Aminopentanoate + 2-Oxoglutarate <=> 5-Oxopentanoate + L-Glutamate (R02274)
* 2'-Deamino-2'-hydroxyneamine + 2-Oxoglutarate <=> 2'-Deamino-2'-hydroxy-6'-dehydroparomamine + L-Glutamate (R10094)
* D-Aspartate + (4R)-4-Hydroxy-2-oxoglutarate <=> Oxaloacetate + L-erythro-4-Hydroxyglutamate (R05053)
* 5-Hydroxy-L-tryptophan + 2-Oxoglutarate <=> 5-Hydroxyindolepyruvate + L-Glutamate (R02700)
* 5-Hydroxykynurenine + 2-Oxo acid <=> 4-(2-Amino-5-hydroxyphenyl)-2,4-dioxobutanoate + Amino acid (R04913)
* D-4-Hydroxyphenylglycine + 2-Oxoglutarate <=> 4-Hydroxyphenylglyoxylate + L-Glutamate (R04234)
* 4-Hydroxy-L-glutamate + 2-Oxoglutarate <=> 4-Hydroxy-2-oxoglutarate + L-Glutamate (R03266)
* 2 L-Glutamate + NADP+ <=> L-Glutamine + 2-Oxoglutarate + NADPH + H+ (R00114)
* L-Kynurenine + Glyoxylate <=> 4-(2-Aminophenyl)-2,4-dioxobutanoate + Glycine (R01957)
* L-Aspartate + H2O + NAD+ <=> Oxaloacetate + Ammonia + NADH + H+ (R07164)
* L-Tryptophan + Phenylpyruvate <=> Indolepyruvate + L-Phenylalanine (R01376)
* 4-Hydroxyphenylglyoxylate + L-Tyrosine <=> L-4-Hydroxyphenylglycine + 3-(4-Hydroxyphenyl)pyruvate (R06626)
* 6'-Oxogentamicin X2 + L-Glutamate <=> Antibiotic JI-20A + 2-Oxoglutarate (R11297)
* L-2-Aminoadipate + 2-Oxoglutarate <=> 2-Oxoadipate + L-Glutamate (R01939)
* Glycine + 2-Oxoglutarate <=> Glyoxylate + L-Glutamate (R00372)
* UDP-4-amino-4,6-dideoxy-N-acetyl-beta-L-altrosamine + 2-Oxoglutarate <=> UDP-2-acetamido-2,6-dideoxy-beta-L-arabino-hexos-4-ulose + L-Glutamate (R09825)
* Kanamycin B + 2-Oxoglutarate <=> 6'-Oxokanamycin C + L-Glutamate (R11270)
* Nicotianamine + 2-Oxoglutarate <=> 3''-Deamino-3''-oxonicotianamine + L-Glutamate (R07277)
* N6-Acetyl-L-lysine + 2-Oxoglutarate <=> 6-Acetamido-2-oxohexanoate + L-Glutamate (R04029)
* L-Cysteine + 2-Oxoglutarate <=> Mercaptopyruvate + L-Glutamate (R00895)
* alpha,omega-Diamine + 2-Oxoglutarate <=> omega-Aminoaldehyde + L-Glutamate (R07275)
* L-Histidine + 2-Oxoglutarate <=> Imidazol-5-yl-pyruvate + L-Glutamate (R01161)
* LL-2,6-Diaminoheptanedioate + 2-Oxoglutarate <=> 2,3,4,5-Tetrahydrodipicolinate + L-Glutamate + H2O (R07613)
* Neamine + 2-Oxoglutarate <=> 6'-Dehydro-6'-oxoparomamine + L-Glutamate (R08897)
* Deamino-alpha-keto-demethylphosphinothricin <=> Demethylphosphinothricin (R08877)
* UDP-2-acetamido-2-deoxy-alpha-D-ribo-hex-3-uluronate + L-Glutamate <=> UDP-2-acetamido-3-amino-2,3-dideoxy-alpha-D-glucuronate + 2-Oxoglutarate (R10141)
* Cephalosporin C + H2O + Oxygen <=> (7R)-7-(5-Carboxy-5-oxopentanoyl)aminocephalosporinate + Ammonia + Hydrogen peroxide (R07400)
* 3-Sulfino-L-alanine + 2-Oxoglutarate <=> 3-Sulfinylpyruvate + L-Glutamate (R02619)
* L-Arogenate + 2-Oxoglutarate <=> Prephenate + L-Glutamate (R07276)
* 2-Deoxy-scyllo-inosose + L-Glutamine <=> 2-Deoxy-scyllo-inosamine + 2-Oxoglutaramate (R08890)
* 3-Sulfino-L-alanine + NAD+ + H2O <=> 3-Sulfinylpyruvate + Ammonia + NADH + H+ (R02618)
* L-Norleucine + 2-Oxoglutarate <=> 2-Oxohexanoic acid + L-Glutamate (R03053)
* dTDP-3-oxo-4,6-dideoxy-D-glucose + L-Glutamate <=> dTDP-3-amino-3,4,6-trideoxy-D-glucose + 2-Oxoglutarate (R06426)
* N-Succinyl-LL-2,6-diaminoheptanedioate + 2-Oxoglutarate <=> N-Succinyl-2-L-amino-6-oxoheptanedioate + L-Glutamate (R04475)
* LysW-gamma-L-alpha-aminoadipate 6-semialdehyde + L-Glutamate <=> LysW-gamma-L-lysine + 2-Oxoglutarate (R09778)
* UDP-3-ketoglucose + L-Glutamate <=> UDP-kanosamine + 2-Oxoglutarate (R06586)
* Neomycin C + 2-Oxoglutarate <=> 6'''-Deamino-6'''-oxoneomycin C + L-Glutamate (R08903)
* 2-Oxo-4-phenylbutyric acid + L-Amino acid <=> L-Homophenylalanine + 2-Oxo acid (R10503)
* D-Ornithine + H2O + Oxygen <=> 5-Amino-2-oxopentanoic acid + Ammonia + Hydrogen peroxide (R02457)
* 3-Amino-2,3-dideoxy-scyllo-inosose + L-Glutamine <=> 2-Deoxystreptamine + 2-Oxoglutaramate (R08891)
* 3''-Oxogentamicin A2 + L-Glutamate <=> 3''-Amino-3''-deoxygentamicin A2 + 2-Oxoglutarate (R11291)
* L-Asparagine + 2-Oxo acid <=> 2-Oxosuccinamate + L-Amino acid (R01346)
* L-Arginine + Pyruvate <=> 5-Guanidino-2-oxopentanoate + L-Alanine (R08197)
* O-Phospho-L-serine + 2-Oxoglutarate <=> 3-Phosphonooxypyruvate + L-Glutamate (R04173)
* L-erythro-4-Hydroxyglutamate + 2-Oxoglutarate <=> (4R)-4-Hydroxy-2-oxoglutarate + L-Glutamate (R05052)
* L-Cysteate + 2-Oxoglutarate <=> 3-Sulfopyruvate + L-Glutamate (R02433)
* L-Cysteine + 2-Oxoglutarate <=> Mercaptopyruvate + Glutamate (R00896)
* dTDP-4-oxo-2,3,6-trideoxy-D-glucose + L-Glutamate <=> dTDP-4-amino-2,3,4,6-tetradeoxy-D-glucose + 2-Oxoglutarate (R08931)
* N2-Succinyl-L-ornithine + 2-Oxoglutarate <=> N-Succinyl-L-glutamate 5-semialdehyde + L-Glutamate (R04217)
* 3,5-Dihydroxy-phenylglycine + 2-Oxoglutarate <=> 3,5-Dihydroxyphenylglyoxylate + L-Glutamate (R06634)
* D-Arginine + H2O + Oxygen <=> 5-Guanidino-2-oxopentanoate + Ammonia + Hydrogen peroxide (R02923)
* L-Ornithine + 2-Oxoglutarate <=> L-Glutamate 5-semialdehyde + L-Glutamate (R00667)
* beta-Alanine + 2-Oxoglutarate <=> 3-Oxopropanoate + L-Glutamate (R00908)
* L-Valine + 2-Oxoglutarate <=> 3-Methyl-2-oxobutanoic acid + L-Glutamate (R01214)
* 4-Aminobutanoate + 2-Oxoglutarate <=> Succinate semialdehyde + L-Glutamate (R01648)
* L-Glutamate + 8-Carboxy-8-demethylriboflavin 5'-phosphate + H2O + 2 Acceptor <=> 2-Oxoglutarate + 8-Amino-8-demethylriboflavin 5'-phosphate + CO2 + 2 Reduced acceptor (R11963)
* meso-2,6-Diaminoheptanedioate + NADP+ + H2O <=> L-2-Amino-6-oxoheptanedioate + Ammonia + NADPH + H+ (R02755)
* L-3-Aminoisobutanoate + 2-Oxoglutarate <=> (S)-Methylmalonate semialdehyde + L-Glutamate (R04188)
* LysW-L-glutamate 5-semialdehyde + L-Glutamate <=> LysW-L-ornithine + 2-Oxoglutarate (R10932)
* N6-Acetyl-LL-2,6-diaminoheptanedioate + 2-Oxoglutarate <=> N-Acetyl-L-2-amino-6-oxopimelate + L-Glutamate (R04467)
* L-Glutamate + FMN + Oxygen + H2O + 3 Acceptor <=> 2-Oxoglutarate + 8-Amino-8-demethylriboflavin 5'-phosphate + CO2 + 3 Reduced acceptor (R11960)
* 2-Oxo-9-methylthiononanoic acid + L-Amino acid <=> Pentahomomethionine + 2-Oxo acid (R08643)
* L-Lysine + 2-Oxoglutarate <=> L-2-Aminoadipate 6-semialdehyde + L-Glutamate (R00457)
* L-Phenylalanine + 2-Oxo acid <=> Phenylpyruvate + L-Amino acid (R10499)
* 2-Oxo-6-methylthiohexanoic acid + L-Amino acid <=> Dihomomethionine + 2-Oxo acid (R08626)
* L-Histidinol phosphate + 2-Oxoglutarate <=> 3-(Imidazol-4-yl)-2-oxopropyl phosphate + L-Glutamate (R03243)
* L-Phenylalanine + Pyruvate <=> Phenylpyruvate + L-Alanine (R00692)
* D-Lysine <=> 6-Amino-2-oxohexanoate (R13034)
* L-Aspartate + 2-Oxoglutarate <=> Oxaloacetate + L-Glutamate (R00355)
* L-Alanine + 2-Oxoglutarate <=> Pyruvate + L-Glutamate (R00258)
* 3-[(1R,2S,5R,6S)-5-Hydroxy-7-oxabicyclo[4.1.0]heptan-2-yl]-2-oxopropanoate + L-Phenylalanine <=> L-Dihydroanticapsin + Phenylpyruvate (R11068)
* (2S,3S)-3-Methylphenylalanine + 2-Oxoglutarate <=> (3S)-2-Oxo-3-phenylbutanoate + L-Glutamate (R10845)
* 6'-Oxo-G418 + L-Glutamate <=> Antibiotic JI-20B + 2-Oxoglutarate (R11299)
* 2-Oxo acid + L-Glutamate <=> alpha-Amino acid + 2-Oxoglutarate (R01339)
* Ribosylhopane + L-Glutamate <=> Aminobacteriohopanetriol + 2-Oxoglutarate (R11118)
* dTDP-3,4-dioxo-2,6-dideoxy-D-glucose + L-Glutamate <=> dTDP-3-amino-2,3,6-trideoxy-4-keto-D-glucose + 2-Oxoglutarate (R06631)
* dTDP-4-amino-2,4-dideoxy-beta-L-xylose + 2-Oxoglutarate <=> dTDP-4-oxo-2-deoxy-beta-L-xylose + L-Glutamate (R11475)
* 6'-Oxo-G418 + L-Glutamate <=> Antibiotic JI-20Ba + 2-Oxoglutarate (R11298)
* L-Arginine + 2-Oxoglutarate <=> 5-Guanidino-2-oxopentanoate + L-Glutamate (R13305)
* D-Ornithine + 2-Oxo acid <=> 5-Amino-2-oxopentanoic acid + D-Amino acid (R02459)
* D-Arginine + 2-Oxo acid <=> 5-Guanidino-2-oxopentanoate + D-Amino acid (R02924)
* 4-Methylthio-2-oxobutanoic acid + L-Glutamate <=> L-Methionine + 2-Oxoglutarate (R07396)
* D-Arginine + Acceptor + H2O <=> 5-Guanidino-2-oxopentanoate + Ammonia + Reduced acceptor (R11018)
* 5-Guanidino-2-oxopentanoate + NADH + H+ + Ammonia <=> L-Arginine + NAD+ + H2O (R11031)
* Se-Methyl-L-selenocysteine + 4-Methylthio-2-oxobutanoic acid <=> Methylselenopyruvate + L-Methionine (R09373)
* 2-Oxo-5-methylthiopentanoic acid + L-Amino acid <=> Homomethionine + 2-Oxo acid (R08622)
* Taurine + 2-Oxoglutarate <=> Sulfoacetaldehyde + L-Glutamate (R01684)
* L-Leucine + 2-Oxoglutarate <=> 4-Methyl-2-oxopentanoate + L-Glutamate (R01090)
* L-Serine + Glyoxylate <=> Hydroxypyruvate + Glycine (R00588)
* 5-Guanidino-2-oxopentanoate + NADPH + H+ + Ammonia <=> L-Arginine + NADP+ + H2O (R11032)
* L-Tyrosine + H2O + NAD+ <=> 3-(4-Hydroxyphenyl)pyruvate + Ammonia + NADH + H+ (R09830)
* L-Lysine + Oxygen + H2O <=> 6-Amino-2-oxohexanoate + Ammonia + Hydrogen peroxide (R00447)
* L-Arginine + H2O + Oxygen <=> 5-Guanidino-2-oxopentanoate + Ammonia + Hydrogen peroxide (R11604)
* 6-Aminohexanoate + 2-Oxoglutarate <=> Adipate semialdehyde + L-Glutamate (R05507)
* 3,4-Dihydroxy-L-phenylalanine + 2-Oxoglutarate <=> 3-(3,4-Dihydroxyphenyl)pyruvate + L-Glutamate (R02077)
* S-(4-Bromophenyl)-L-cysteine + 2-Oxoglutarate <=> 3-[(4-Bromophenyl)sulfanyl]-2-oxopropanoate + L-Glutamate (R04338)
* 6-Acetamido-3-aminohexanoate + 2-Oxoglutarate <=> 6-Acetamido-3-oxohexanoate + L-Glutamate (R04028)
* 3-Hydroxy-L-kynurenine + Glyoxylate <=> 4-(2-Amino-3-hydroxyphenyl)-2,4-dioxobutanoate + Glycine (R12694)
* L-Methionine + Glyoxylate <=> 4-Methylthio-2-oxobutanoic acid + Glycine (R00652)
* Oxaloacetate + L-Arogenate <=> L-Aspartate + Prephenate (R01731)
* L-Phenylalanine + H2O + NAD+ <=> Phenylpyruvate + Ammonia + NADH + H+ (R00688)
* D-Glutamate + H2O + Oxygen <=> 2-Oxoglutarate + Ammonia + Hydrogen peroxide (R00279)
* L-Alanine + Oxaloacetate <=> Pyruvate + L-Aspartate (R00400)
* dTDP-4-acetamido-4,6-dideoxy-D-glucose + 2-Oxoglutarate + CoA <=> dTDP-4-oxo-6-deoxy-D-glucose + L-Glutamate + Acetyl-CoA (R02772)
* (S)-2-Aminobutanoate + 2-Oxoglutarate <=> 2-Oxobutanoate + L-Glutamate (R10991)
* Pyridoxamine + Oxaloacetate <=> Pyridoxal + L-Aspartate (R01713)
* L-Glutamate + Oxygen + H2O <=> 2-Oxoglutarate + Ammonia + Hydrogen peroxide (R00250)
* Pyridoxamine + 2-Oxoglutarate <=> Pyridoxal + D-Glutamate (R05839)
* 3,5-Diiodo-L-tyrosine + 2-Oxoglutarate <=> 3,5-Diiodo-4-hydroxyphenylpyruvate + L-Glutamate (R03207)
* Triiodothyronine + 2-Oxoglutarate <=> 3,5,3'-Triiodothyropyruvate + L-Glutamate (R03952)
* L-Aspartate + 2-Oxo acid <=> alpha-Amino acid + Oxaloacetate (R00493)
* L-Aspartate + Phenylpyruvate <=> Oxaloacetate + L-Phenylalanine (R00695)
* L-Kynurenine + 2-Oxoglutarate <=> 4-(2-Aminophenyl)-2,4-dioxobutanoate + L-Glutamate (R01956)
* 3-Phosphonopyruvate + L-Glutamate <=> 2-Amino-3-phosphonopropanoate + 2-Oxoglutarate (R04051)
* D-Methionine + Pyruvate <=> 4-Methylthio-2-oxobutanoic acid + L-Alanine (R03001)
* L-Serine + NAD+ + H2O <=> Hydroxypyruvate + Ammonia + NADH + H+ (R00581)
* L-Methionine + H2O + Oxygen <=> 4-Methylthio-2-oxobutanoic acid + Ammonia + Hydrogen peroxide (R00648)
* 2 L-Glutamate + NAD+ <=> L-Glutamine + 2-Oxoglutarate + NADH + H+ (R00093)
* L-Methionine + Indolepyruvate <=> 4-Methylthio-2-oxobutanoic acid + L-Tryptophan (R12055)
* L-Tryptophan + Pyruvate <=> Indolepyruvate + L-Alanine (R10180)
* L-Aspartate + H2O + NADP+ <=> Oxaloacetate + Ammonia + NADPH + H+ (R07165)
* L-Tryptophan + NADP+ + H2O <=> Indolepyruvate + Ammonia + NADPH + H+ (R00676)
* L-Glutamine + Phenylpyruvate <=> 2-Oxoglutaramate + L-Phenylalanine (R01375)
* 4-Methylene-L-glutamate <=> 4-Methylene-2-oxoglutarate (R02713)
* L-Isoleucine + 2-Oxoglutarate <=> (S)-3-Methyl-2-oxopentanoic acid + L-Glutamate (R02199)
* 2 L-Glutamate + 2 Oxidized ferredoxin <=> L-Glutamine + 2-Oxoglutarate + 2 Reduced ferredoxin + 2 H+ (R00021)
* L-Serine + Pyruvate <=> Hydroxypyruvate + L-Alanine (R00585)
* Cephalosporin C + 2-Oxoglutarate <=> (7R)-7-(5-Carboxy-5-oxopentanoyl)aminocephalosporinate + D-Glutamate (R03063)
* Aromatic amino acid + 2-Oxoglutarate <=> Aromatic oxo acid + L-Glutamate (R03120)
* L-Tryptophan + 2-Oxoglutarate <=> Indolepyruvate + L-Glutamate (R00684)
* 2-Oxo-10-methylthiodecanoic acid + L-Amino acid <=> Hexahomomethionine + 2-Oxo acid (R08647)
* D-Alanine + 2-Oxoglutarate <=> Pyruvate + D-Glutamate (R01148)
* Aromatic amino acid + Glyoxylate <=> Aromatic oxo acid + Glycine (R03121)
* L-Phenylalanine + 2-Oxoglutarate <=> Phenylpyruvate + L-Glutamate (R00694)
* Kanamycin A + 2-Oxoglutarate <=> 6'-Oxokanamycin X + L-Glutamate (R11269)
* L-Glutamine + 2,4,6/3,5-Pentahydroxycyclohexanone <=> 2-Oxoglutaramate + 1-Amino-1-deoxy-scyllo-inositol (R02781)
* Aliphatic oxo acid + Amino acid <=> Homoamino acid + 2-Oxo acid (R08683)
* L-Tyrosine + 2-Oxoglutarate <=> 3-(4-Hydroxyphenyl)pyruvate + L-Glutamate (R00734)
* L-Tyrosine + H2O + Oxygen <=> 3-(4-Hydroxyphenyl)pyruvate + Ammonia + Hydrogen peroxide (R00729)
* L-Aspartate + H2O + Oxygen <=> Oxaloacetate + Ammonia + Hydrogen peroxide (R00357)
* L-Glutamine + Pyruvate <=> 2-Oxoglutaramate + L-Alanine (R00576)
* D-Aspartate + H2O + Oxygen <=> Oxaloacetate + Ammonia + Hydrogen peroxide (R00359)
* Putrescine + 2-Oxoglutarate <=> 4-Aminobutyraldehyde + L-Glutamate (R01155)
* L-Leucine + H2O + NAD+ <=> 4-Methyl-2-oxopentanoate + Ammonia + NADH + H+ (R01088)
* L-Phenylalanine + H2O + Oxygen <=> Phenylpyruvate + Ammonia + Hydrogen peroxide (R00689)
* L-Tryptophan + H2O + Oxygen <=> Indolepyruvate + Ammonia + Hydrogen peroxide (R00677)
* Ornithine + 2-Oxoglutarate <=> 5-Amino-2-oxopentanoic acid + L-Glutamate (R03248)
* Putrescine + 2-Oxoglutarate <=> 1-Pyrroline + L-Glutamate + H2O (R10064)

## Pathways
* Ubiquinone and other terpenoid-quinone biosynthesis (rn00130)
* Arginine biosynthesis (rn00220)
* Alanine, aspartate and glutamate metabolism (rn00250)
* Glycine, serine and threonine metabolism (rn00260)
* Monobactam biosynthesis (rn00261)
* Cysteine and methionine metabolism (rn00270)
* Valine, leucine and isoleucine degradation (rn00280)
* Valine, leucine and isoleucine biosynthesis (rn00290)
* Lysine biosynthesis (rn00300)
* Lysine degradation (rn00310)
* Penicillin and cephalosporin biosynthesis (rn00311)
* Arginine and proline metabolism (rn00330)
* Histidine metabolism (rn00340)
* Tyrosine metabolism (rn00350)
* Phenylalanine metabolism (rn00360)
* Tryptophan metabolism (rn00380)
* Phenylalanine, tyrosine and tryptophan biosynthesis (rn00400)
* Novobiocin biosynthesis (rn00401)
* Taurine and hypotaurine metabolism (rn00430)
* Phosphonate and phosphinate metabolism (rn00440)
* Selenocompound metabolism (rn00450)
* D-Amino acid metabolism (rn00470)
* Glyoxylate and dicarboxylate metabolism (rn00630)
* C5-Branched dibasic acid metabolism (rn00660)
* Methane metabolism (rn00680)
* Carbon fixation by Calvin cycle (rn00710)
* Sulfur metabolism (rn00920)
* Isoquinoline alkaloid biosynthesis (rn00950)
* Tropane, piperidine and pyridine alkaloid biosynthesis (rn00960)
* Glucosinolate biosynthesis (rn00966)
* Biosynthesis of various antibiotics (rn00998)
* Biosynthesis of various plant secondary metabolites (rn00999)
* Biosynthesis of vancomycin group antibiotics (rn01055)
* Metabolic pathways (rn01100)
* Biosynthesis of secondary metabolites (rn01110)
* Microbial metabolism in diverse environments (rn01120)
* Carbon metabolism (rn01200)
* 2-Oxocarboxylic acid metabolism (rn01210)
* Biosynthesis of amino acids (rn01230)

## Orthologs
* glutamate dehydrogenase [EC:1.4.1.2] (K00260)
* glutamate dehydrogenase (NAD(P)+) [EC:1.4.1.3] (K00261)
* glutamate dehydrogenase (NADP+) [EC:1.4.1.4] (K00262)
* leucine dehydrogenase [EC:1.4.1.9] (K00263)
* glutamate synthase (NADH) [EC:1.4.1.14] (K00264)
* glutamate synthase (NADPH) large chain [EC:1.4.1.13] (K00265)
* glutamate synthase (NADPH) small chain [EC:1.4.1.13] (K00266)
* phenylalanine dehydrogenase [EC:1.4.1.20] (K00270)
* D-aspartate oxidase [EC:1.4.3.1] (K00272)
* D-amino-acid oxidase [EC:1.4.3.3] (K00273)
* L-aspartate oxidase [EC:1.4.3.16] (K00278)
* glutamate synthase (ferredoxin) [EC:1.4.7.1] (K00284)
* D-amino-acid dehydrogenase [EC:1.4.5.1] (K00285)
* aspartate aminotransferase, chloroplastic [EC:2.6.1.1] (K00811)
* aspartate aminotransferase [EC:2.6.1.1] (K00812)
* aspartate aminotransferase [EC:2.6.1.1] (K00813)
* alanine transaminase [EC:2.6.1.2] (K00814)
* tyrosine aminotransferase [EC:2.6.1.5] (K00815)
* kynurenine---oxoglutarate transaminase / cysteine-S-conjugate beta-lyase / glutamine---phenylpyruvate transaminase [EC:2.6.1.7 4.4.1.13 2.6.1.64] (K00816)
* histidinol-phosphate aminotransferase [EC:2.6.1.9] (K00817)
* acetylornithine aminotransferase [EC:2.6.1.11] (K00818)
* ornithine--oxo-acid transaminase [EC:2.6.1.13] (K00819)
* acetylornithine/N-succinyldiaminopimelate aminotransferase [EC:2.6.1.11 2.6.1.17] (K00821)
* 4-aminobutyrate aminotransferase [EC:2.6.1.19] (K00823)
* D-alanine transaminase [EC:2.6.1.21] (K00824)
* kynurenine/2-aminoadipate aminotransferase [EC:2.6.1.7 2.6.1.39] (K00825)
* branched-chain amino acid aminotransferase [EC:2.6.1.42] (K00826)
* alanine-glyoxylate transaminase / (R)-3-amino-2-methylpropionate-pyruvate transaminase [EC:2.6.1.44 2.6.1.40] (K00827)
* alanine-glyoxylate transaminase / serine-glyoxylate transaminase / serine-pyruvate transaminase [EC:2.6.1.44 2.6.1.45 2.6.1.51] (K00830)
* phosphoserine aminotransferase [EC:2.6.1.52] (K00831)
* aromatic-amino-acid transaminase [EC:2.6.1.57] (K00832)
* adenosylmethionine---8-amino-7-oxononanoate aminotransferase [EC:2.6.1.62] (K00833)
* diaminobutyrate-2-oxoglutarate transaminase [EC:2.6.1.76] (K00836)
* aromatic aminotransferase [EC:2.6.1.-] (K00837)
* aromatic amino acid aminotransferase I / 2-aminoadipate transaminase [EC:2.6.1.57 2.6.1.39 2.6.1.27 2.6.1.5] (K00838)
* succinylornithine aminotransferase [EC:2.6.1.81] (K00840)
* aminotransferase [EC:2.6.1.-] (K00841)
* dTDP-4-amino-4,6-dideoxygalactose transaminase [EC:2.6.1.59] (K02805)
* L-amino-acid oxidase [EC:1.4.3.2] (K03334)
* diaminopimelate dehydrogenase [EC:1.4.1.16] (K03340)
* L-lysine 6-transaminase [EC:2.6.1.36] (K03918)
* aromatic amino acid aminotransferase II [EC:2.6.1.58 2.6.1.28] (K05821)
* 2-aminoadipate transaminase [EC:2.6.1.-] (K05825)
* [amino-group carrier protein]-gamma-(L-lysyl/L-ornithyl)-L-glutamate aminotransferase [EC:2.6.1.118 2.6.1.124] (K05830)
* L-glutamine:scyllo-inosose aminotransferase [EC:2.6.1.50] (K05957)
* 4-aminobutyrate aminotransferase / (S)-3-amino-2-methylpropionate transaminase / 5-aminovalerate transaminase [EC:2.6.1.19 2.6.1.22 2.6.1.48] (K07250)
* UDP-4-amino-4-deoxy-L-arabinose-oxoglutarate aminotransferase [EC:2.6.1.87] (K07806)
* putrescine aminotransferase [EC:2.6.1.82] (K09251)
* LL-diaminopimelate aminotransferase [EC:2.6.1.83] (K10206)
* aspartate aminotransferase [EC:2.6.1.1] (K11358)
* arginine:pyruvate transaminase [EC:2.6.1.84] (K12252)
* perosamine synthetase [EC:2.6.1.102] (K13010)
* UDP-2-acetamido-2-deoxy-ribo-hexuluronate aminotransferase [EC:2.6.1.98] (K13017)
* serine---pyruvate transaminase [EC:2.6.1.51] (K13290)
* dTDP-4-amino-4,6-dideoxy-D-glucose transaminase [EC:2.6.1.33] (K13308)
* dTDP-3-amino-3,4,6-trideoxy-alpha-D-glucose transaminase [EC:2.6.1.106] (K13310)
* dTDP-4-dehydro-2,3,6-trideoxy-D-glucose 4-aminotransferase [EC:2.6.1.110] (K13329)
* 4-aminobutyrate aminotransferase / (S)-3-amino-2-methylpropionate transaminase [EC:2.6.1.19 2.6.1.22] (K13524)
* L-glutamine:2-deoxy-scyllo-inosose/3-amino-2,3-dideoxy-scyllo-inosose aminotransferase [EC:2.6.1.100 2.6.1.101] (K13547)
* neamine transaminase [EC:2.6.1.93] (K13553)
* alanine-synthesizing transaminase [EC:2.6.1.66 2.6.1.2] (K14260)
* kynurenine aminotransferase [EC:2.6.1.7] (K14264)
* tryptophan aminotransferase [EC:2.6.1.27] (K14265)
* N-succinyldiaminopimelate aminotransferase [EC:2.6.1.17] (K14267)
* 5-aminovalerate/4-aminobutyrate aminotransferase [EC:2.6.1.48 2.6.1.19] (K14268)
* nicotianamine aminotransferase [EC:2.6.1.80] (K14271)
* glutamate--glyoxylate aminotransferase [EC:2.6.1.4 2.6.1.2 2.6.1.44] (K14272)
* methionine transaminase [EC:2.6.1.88] (K14287)
* aspartate aminotransferase, cytoplasmic [EC:2.6.1.1] (K14454)
* aspartate aminotransferase, mitochondrial [EC:2.6.1.1] (K14455)
* glutamate dehydrogenase [EC:1.4.1.2] (K15371)
* taurine---2-oxoglutarate transaminase [EC:2.6.1.55] (K15372)
* L-2,4-diaminobutyrate transaminase [EC:2.6.1.76] (K15785)
* bifunctional aspartate aminotransferase and glutamate/aspartate-prephenate aminotransferase [EC:2.6.1.1 2.6.1.78 2.6.1.79] (K15849)
* UDP-4-amino-4,6-dideoxy-L-N-acetyl-beta-L-altrosamine transaminase [EC:2.6.1.92] (K15895)
* UDP-N-acetylbacillosamine transaminase [EC:2.6.1.34] (K15910)
* 3-amino-5-hydroxybenzoate synthase [EC:4.2.1.144 2.6.1.-] (K16016)
* (S)-3,5-dihydroxyphenylglycine transaminase [EC:2.6.1.103] (K16423)
* dTDP-3-amino-2,3,6-trideoxy-4-keto-D-glucose/dTDP-3-amino-3,4,6-trideoxy-alpha-D-glucose/dTDP-2,6-dideoxy-D-kanosamine transaminase [EC:2.6.1.- 2.6.1.106] (K16436)
* L-tryptophan---pyruvate aminotransferase [EC:2.6.1.99] (K16903)
* 3-dehydro-glucose-6-phosphate---glutamate transaminase [EC:2.6.1.104] (K18653)
* bacilysin biosynthesis transaminase BacF [EC:2.6.1.-] (K19549)
* bifunctional dethiobiotin synthetase / spermidine---8-amino-7-oxononanoate transaminase [EC:6.3.3.3 2.6.1.127] (K19562)
* L-arginine dehydrogenase [EC:1.4.1.25] (K19744)
* D-arginine dehydrogenase [EC:1.4.99.6] (K19746)
* dTDP-3-amino-3,6-dideoxy-alpha-D-glucopyranose transaminase [EC:2.6.1.89] (K19854)
* dTDP-4-amino-4,6-dideoxy-D-glucose transaminase [EC:2.6.1.33] (K20428)
* dTDP-4-amino-4,6-dideoxy-D-glucose transaminase [EC:2.6.1.33] (K20429)
* neamine transaminase / neomycin C transaminase [EC:2.6.1.93 2.6.1.95] (K20567)
* neamine transaminase / 2'-deamino-2'-hydroxyneamine transaminase [EC:2.6.1.93 2.6.1.94] (K20568)
* aminotransferase [EC:2.6.1.-] (K20572)
* pyridoxal phosphate-dependent aminotransferase [EC:2.6.1.-] (K20591)
* JI-20A/JI-20Ba transaminase [EC:2.6.1.-] (K20596)
* JI-20B transaminase / epimerase [EC:2.6.1.-] (K20597)
* dTDP-3-amino-3,6-dideoxy-alpha-D-galactopyranose transaminase [EC:2.6.1.90] (K20680)
* dTDP-4-amino-4,6-dideoxy-D-glucose/dTDP-4-amino-2,4-dideoxy-beta-L-xylose transaminase [EC:2.6.1.33 2.6.1.-] (K21328)
* methionine transaminase [EC:2.6.1.88] (K21346)
* L-arginine oxidase [EC:1.4.3.25] (K21639)
* asparagine---oxo-acid transaminase [EC:2.6.1.14] (K22457)
* 8-demethyl-8-aminoriboflavin-5'-phosphate synthase [EC:2.6.1.114] (K22598)
* cysteine transaminase [EC:2.6.1.3] (K23885)
* dTDP-3-amino-3,6-dideoxy-alpha-D-glucopyranose transaminase [EC:2.6.1.89] (K24250)
* UDP-4-amino-4,6-dideoxy-N-acetyl-beta-L-idosamine transaminase / UDP-N-acetylbacillosamine transaminase [EC:2.6.1.- 2.6.1.34] (K24280)
* beta-alanine---2-oxoglutarate transaminase [EC:2.6.1.120] (K25571)
* 2-aminoadipate transaminase [EC:2.6.1.39] (K26062)
* D-lysine oxidase (K26064)
* glycine---oxaloacetate transaminase [EC:2.6.1.35] (K28179)
* glyoxylate aminotransferase [EC:2.6.1.-] (K28204)
* phosphoserine transaminase [EC:2.6.1.52] (K28205)
* tryptophan dehydrogenase [EC:1.4.1.19] (K28781)
